MNXR101862: NAD:FAD oxidoreductase

Reaction: 2 NADH (MNXM10) + FAD (MNXM1364149) + Ferredoxin (oxidized form 4:2) (MNXM145541) = FADH2 (MNXM1105762) + Ferredoxin (reduced form 4:2) (MNXM145542) + 2 NAD(+) (MNXM8)
Not balanced or not checked.

The same reaction in each source database:
- BiGG NADFADOR (NAD:FAD oxidoreductase): Flavin adenine dinucleotide oxidized + 2 Nicotinamide adenine dinucleotide - reduced + Ferredoxin (oxidized form 4:2) = Flavin adenine dinucleotide reduced + 2 Nicotinamide adenine dinucleotide + Ferredoxin (reduced form 4:2)
